Organism: Homo sapiens

Regulation collected from pathway and interaction resources:
1. AR (Androgen receptor) regulates transcription of [this gene product] [HTRIdb; PMID 20610535]
2. FOXP3 (Forkhead box protein P3) regulates transcription of [this gene product] [HTRIdb; PMID 20554955]
3. MYC (Myc proto-oncogene protein) regulates transcription of [this gene product] [HTRIdb; PMID 18414489]

Intercellular roles and location: adherens junction, intracellular, plasma membrane

Target: PGM5
Identifier: Q15124
Protein name: Phosphoglucomutase-like protein 5